Organism: Theileria parva Muguga
Source: Library of Apicomplexan Metabolic Pathways (LAMP)

Enzymes:
- Oxidoreductase; EC Number: 1.14.-.-; Gene id: Missing in annotation
- Sphingosine N-acyltransferase; EC Number: 2.3.1.24; Gene id: TP02_0395
- Ceramide glucosyltransferase; EC Number: 2.4.1.80; Gene id: TP02_0741
- UTP-glucose-1-phosphate uridylyltransferase; EC Number: 2.7.7.9; Gene id: TP01_0489
- Sphingomyelin synthase; EC Number: 2.7.8.27; Gene id: TP04_0631
- Ceramide cholinephosphotransferase; EC Number: 2.7.8.3; Gene id: Missing in annotation (Absent)
- Sphingomyelin phosphodiesterase; EC Number: 3.1.4.12; Gene id: TP01_1199
- Long-chain-fatty-acid-CoA-ligase; EC Number: 6.2.1.3; Gene id: TP01_0119
- Long-chain-fatty-acid-CoA-ligase; EC Number: 6.2.1.3; Gene id: TP01_0520
- Long-chain-fatty-acid-CoA-ligase; EC Number: 6.2.1.3; Gene id: TP02_0107
- Neutral-sphingomyelinase activator; EC Number: none; Gene id: TP03_0409

Pathway name: Sphingomyelin and ceramide metabolism

Sphingolipids are a class of lipids which possesses sphingoid bases such as sphingosine as backbone. Like other membrane phospholipids, sphingolipids are ampipathic possessing hydrophilic heads and hydrophobic tails. Sphingolipids are important in various cell signalling processes as first and second messengers including cell proliferation, differentiation and apoptosis in higher eukaryotes. They are also important constituents of lipid rafts of cell membranes. The simplest sphingolipids is ceramide which has very limited hydrophilicity as it only has 2 hydroxyl groups and no other polar groups are present. In addition to its role in signalling processes, it is also the precursor for the biosynthesis of other complex sphingolipids [1]. Animals possess two different types of these complex sphingolipids, which are sphiongophospholipids and glycosphingolipids respectively. The main sphingophospholipid in mammals is sphingomyelin. Sphingomyelin possesses a phosphocholine group attached to the ceramide backbone. The glycosphingolipids are molecules which have sugar residues attached to the ceramide backbone. The three different types of glycosphingolipids are cerebrosides (1 sugar moiety attached to hydroxyl-group in ceramide), globosides (more than 1 sugar groups attached to ceramide) and gangliosides (at least 1 N-acetylneuraminic acid residue is attached to the sugar chain). In contrast to animals, inositol phosphorylceramide is generated from ceramide in plants, fungi and kinetoplastids such as Trypanosoma and Leishmania [2].
The apicomplexan parasites Plasmodium falciparum and Toxoplasma gondii can de novo synthesise sphingomyelin and glucosylceramide. In addition, they also utilise ceramide derived from host sphingolipids via the action of the enzyme sphingomyelinase (sphingomyelin phosphodiesterase). There are biochemical evidences available for P. falciparum to suggest the importance of both de novo synthesis [3, 4] and salvage [4, 5] mechanisms. The depletion of glucosylceramides and inhibition of intra-erythrocyte parasite growth with ceramide glucosyltransferase (glucosylceramide synthase) inhibitor threo-PPMP in P. falciparum suggests the importance of glucosylceramide synthesis [6].
The analysis of Piroplasma genomes shows that they possess the enzymes for the de novo synthesis of sphingomyelin and glucosylceramide from sphinganine. The sphingolipid desaturase, the oxidoreductase enzyme in the ceramide synthesis is missing in the gene models as in P. falciparum. There are two different enzymes which catalyse the synthesis of sphingomyelin from ceramide are present among apicomplexans. They are sphingomyelin synthase and ceramide cholinephosphotransferase. Of these sphingomyelin synthase is present in Theileria parva and Theileria annulata and ceramide cholinephosphotransferase is present in T. annulata and Babesia bovis. The enzyme sphingomyelinase catalysing salvage of host sphingomyelin into ceramide is also present in these Piroplasma species. These suggest that Piroplasma species can synthesise sphingomyelin in addition to the salvage from host.

Sources and fates of metabolites:
- substrate Sphinganine, from Host
- substrate Fatty acid, from Host
- substrate Glucose-1P, from Glycolysis
- product Choline phosphate, used in Phosphatidylcholine metabolism
- substrate Phosphatidylcholine, from Phosphatidylcholine metabolism
- product 1,2-Diacylglycerol, used in Phosphatidylethanolamine metabolism
- substrate Sphingomyelin, from Host
- product Sphingomyelin/Glucosylceramide, used in Membranes
